Participants:
- a ganglioside GM1b [α-N-acetylneuraminosyl-(2→3)-β-D-galactosyl-(1→3)-N-acetyl-β-D-galactosaminyl-(1→4)-β-D-galactosyl-(1→4)-β-D-glucosyl-(1↔1')-ceramide(1−)]: CHEBI:90151; formula C41H66N3O31R2, charge -1; SMILES [1*][C@@H](O)[C@H](CO[C@@H]1O[C@H](CO)[C@@H](O[C@@H]2O[C@H](CO)[C@H](O[C@@H]3O[C@H](CO)[C@H](O)[C@H](O[C@@H]4O[C@H](CO)[C@H](O)[C@H](O[C@]5(C(=O)[O-])C[C@H](O)[C@@H](NC(C)=O)[C@H]([C@H](O)[C@H](O)CO)O5)[C@H]4O)[C@H]3NC(C)=O)[C@H](O)[C@H]2O)[C@H](O)[C@H]1O)NC([2*])=O
- CMP-N-acetyl-beta-neuraminate [CMP-N-acetyl-β-neuraminate(2−)]: CHEBI:57812; formula C20H29N4O16P, charge -2; SMILES CC(=O)N[C@H]1[C@H]([C@H](O)[C@H](O)CO)O[C@](OP(=O)([O-])OC[C@H]2O[C@@H](n3ccc(N)nc3=O)[C@H](O)[C@@H]2O)(C(=O)[O-])C[C@@H]1O
- a ganglioside GD1alpha [α-Neu5Ac-(2→3)-β-D-Gal-(1→3)-[α-Neu5Ac-(2→6)]-β-D-GalNAc-(1→4)-β-D-Gal-(1→4)-β-D-Glc-Cer(2−)]: CHEBI:90246; formula C52H82N4O39R2, charge -2; SMILES [1*][C@@H](O)[C@H](CO[C@@H]1O[C@H](CO)[C@@H](O[C@@H]2O[C@H](CO)[C@H](O[C@@H]3O[C@H](CO[C@]4(C(=O)[O-])C[C@H](O)[C@@H](NC(C)=O)[C@H]([C@H](O)[C@H](O)CO)O4)[C@H](O)[C@H](O[C@@H]4O[C@H](CO)[C@H](O)[C@H](O[C@]5(C(=O)[O-])C[C@H](O)[C@@H](NC(C)=O)[C@H]([C@H](O)[C@H](O)CO)O5)[C@H]4O)[C@H]3NC(C)=O)[C@H](O)[C@H]2O)[C@H](O)[C@H]1O)NC([2*])=O
- CMP [cytidine 5'-monophosphate(2−)]: CHEBI:60377; formula C9H12N3O8P, charge -2; SMILES Nc1ccn([C@@H]2O[C@H](COP(=O)([O-])[O-])[C@@H](O)[C@H]2O)c(=O)n1
- H(+) [hydron]: CHEBI:15378; formula H, charge 1; SMILES [H+]
Reaction SMILES (left to right): [1*][C@@H](O)[C@H](CO[C@@H]1O[C@H](CO)[C@@H](O[C@@H]2O[C@H](CO)[C@H](O[C@@H]3O[C@H](CO)[C@H](O)[C@H](O[C@@H]4O[C@H](CO)[C@H](O)[C@H](O[C@]5(C(=O)[O-])C[C@H](O)[C@@H](NC(C)=O)[C@]([H])([C@H](O)[C@H](O)CO)O5)[C@H]4O)[C@H]3NC(C)=O)[C@H](O)[C@H]2O)[C@H](O)[C@H]1O)NC([2*])=O.[H][C@@]1([C@H](O)[C@H](O)CO)O[C@](OP(=O)([O-])OC[C@H]2O[C@@H](N3C=CC(N)=NC3=O)[C@H](O)[C@@H]2O)(C(=O)[O-])C[C@H](O)[C@H]1NC(C)=O>>[1*][C@@H](O)[C@H](CO[C@@H]1O[C@H](CO)[C@@H](O[C@@H]2O[C@H](CO)[C@H](O[C@@H]3O[C@H](CO[C@]4(C(=O)[O-])C[C@H](O)[C@@H](NC(C)=O)[C@]([H])([C@H](O)[C@H](O)CO)O4)[C@H](O)[C@H](O[C@@H]4O[C@H](CO)[C@H](O)[C@H](O[C@]5(C(=O)[O-])C[C@H](O)[C@@H](NC(C)=O)[C@]([H])([C@H](O)[C@H](O)CO)O5)[C@H]4O)[C@H]3NC(C)=O)[C@H](O)[C@H]2O)[C@H](O)[C@H]1O)NC([2*])=O.NC1=NC(=O)N([C@@H]2O[C@H](COP(=O)([O-])[O-])[C@@H](O)[C@H]2O)C=C1.[H+]
Status: approved, chemically balanced.

Enzymes curated in Swiss-Prot (1 proteins, 1 organisms):
- Rattus norvegicus (Rat): St6galnac3, Alpha-N-acetylgalactosaminide alpha-2,6-sialyltransferase 3 (Q64686; physiological direction left-to-right; experimental; PMID:8631773)

Literature: PMID:17123352, PMID:10702226, PMID:12668675, PMID:10207017, PMID:10521438, PMID:10601645, PMID:16169874, PMID:8631773

These participants make up RHEA:48316: a ganglioside GM1b + CMP-N-acetyl-beta-neuraminate = a ganglioside GD1alpha + CMP + H(+)
Gene Ontology function: GO:0047290 alpha-N-acetylneuraminyl-2,3-beta-galactosyl-1,3-N-acetyl-galactosaminide 6-alpha-sialyltransferase activity
Specific form of: an alpha-Neu5Ac-(2->3)-beta-D-Gal-(1->3)-D-GlcNAc derivative + CMP-N-acetyl-beta-neuraminate = an alpha-Neu5Ac-(2->3)-beta-D-Gal-(1->3)-[alpha-Neu5Ac-(2->6)]-D-GlcNAc derivative + CMP + H(+) (RHEA:53896)
General form of 1 reaction(s):
- a ganglioside GM1b (d18:1(4E)) + CMP-N-acetyl-beta-neuraminate = a ganglioside GD1alpha (d18:1(4E)) + CMP + H(+) (RHEA:41968)
